DUSP4: pathway-derived functional interactions
Reactome functional interaction network. Organism: Homo sapiens.

DUSP4 acts on [activation, catalysis] MAPK3.
DUSP4 acts on [activation] MAPK14, MAPK8.
DUSP4 acts on [catalysis] MAPK1, MAPK7.
DUSP4 is acted on by [expression control] EGR1.
DUSP4 is inhibited by (-) [inhibition] DUSP3, VRK3.